Text mining of the figure suggests these Homo sapiens genes: FAF2

Caption: Phylogenetic structure of the sphingolipid metabolism pathway. Diagram construction and display conventions as in Figure 2.
Paper: Metabolic innovations towards the human lineage. Shiri Freilich, et al. BMC Evol Biol. 2008;8:247-247. PMC2553087, F3
Pathway figure: Phylogenetic structure of the sphingolipid metabolism pathway
